Stat3 (MGI:MGI:103038)
GO-CAM causal activity model. Organism: Mus musculus.

Annotated activities:
- Stat3 has DNA binding [PMID 15096606]
- Stat3 has DNA-binding transcription factor activity, RNA polymerase II-specific [PMID 15096606]
- Stat3 acts causally upstream of or within transcription by RNA polymerase II [PMID 11579100]
- Stat3 acts causally upstream of or within positive regulation of transcription by RNA polymerase II (input Il17a) [PMID 19666510]
- Stat3 acts causally upstream of or within sexual reproduction [PMID 15070774]
- Stat3 acts causally upstream of or within positive regulation of DNA-templated transcription [PMID 11579100]
- Stat3 acts causally upstream of or within stem cell population maintenance (acts on population of epiblast cell) [PMID 20720539]
- Stat3 acts causally upstream of or within temperature homeostasis [PMID 15070774]
- Stat3 acts causally upstream of or within obsolete cellular response to organic cyclic compound [PMID 19414010]
- Stat3 acts causally upstream of or within negative regulation of cell population proliferation [PMID 22891351]
- Stat3 acts causally upstream of or within positive regulation of transcription by RNA polymerase II [PMID 15659653]
- Stat3 acts causally upstream of or within regulation of multicellular organism growth [PMID 15070774]
- Stat3 acts causally upstream of or within cell population proliferation (acts on population of motor neuron) [PMID 15659653]
- Stat3 acts causally upstream of or within cellular response to cytokine stimulus [PMID 19414010]
- Stat3 acts causally upstream of or within mRNA transcription by RNA polymerase II [PMID 26026268]
- Stat3 acts causally upstream of or within eating behavior [PMID 15070774]
- Stat3 acts causally upstream of or within eye photoreceptor cell differentiation (occurs in retina; results in acquisition of features of retinal rod cell) [PMID 15207851]
- Stat3 acts causally upstream of or within negative regulation of stem cell differentiation [PMID 25335925]
- Stat3 acts causally upstream of or within positive regulation of transcription by RNA polymerase II (input Il7; input Il7r) [PMID 20530874]
- Stat3 acts causally upstream of or within glucose homeostasis [PMID 15070774]
- Stat3 acts causally upstream of or within positive regulation of transcription by RNA polymerase II (input Nanog) [PMID 16801560]
- Stat3 acts causally upstream of or within negative regulation of neuron migration [PMID 23321696]
- Stat3 acts causally upstream of or within negative regulation of glycolytic process [PMID 22891351]
- Stat3 has protein binding; input Klf4; occurs in retinal ganglion cell [PMID 24129709]
- Stat3 has protein binding; input Pecam1 [PMID 11254359]
- Stat3 has protein binding; input Jak1 [PMID 15659653]
- Stat3 has protein binding; input Fer [PMID 12738762]
- Stat3 has protein binding; input T [PMID 16801560]
- Stat3 has protein binding; input Fam220a [PMID 26026268]
- Stat3 has protein binding; input Isl1 [PMID 15659653]
- Stat3 has protein binding; input Cdk5r1 [PMID 15096606]
- Stat3 has protein binding; input Elp2 [PMID 10954736]
- Stat3 has protein binding; input Cdk5 [PMID 15096606]
- Stat3 has protein binding; input Zfp467 [PMID 12426389]
- Stat3 has protein binding; input Ptpn2 [PMID 26026268]
- Stat3 has protein binding; input Slc40a1; occurs in macrophage [PMID 20530874]
- Stat3 has protein dimerization activity; input Stat1 [PMID 11579100]
- Stat3 has protein dimerization activity; input Stat3 [PMID 11579100]
- Stat3 has sequence-specific DNA binding; input Nanog; occurs in epiblast cell [PMID 16801560]
Other statements:
- Stat3 (located in cytoplasm (part of primordial germ cell of gonad; part of germ line cell)) [PMID 15749075]
- Stat3 (located in cytoplasm) [PMID 15096606]
- Stat3 (located in nucleus (part of epidermis)) [PMID 24211183]
- Stat3 (located in nucleus (part of motor neuron)) [PMID 15659653]
- Stat3 (located in nucleus (part of mural trophectoderm)) [PMID 12826573]
- Stat3 (located in nucleus) [PMID 16801560]
- Stat3 (located in plasma membrane (part of mural trophectoderm)) [PMID 12826573]